RAB5A: innate immunity interactions
Curated in InnateDB. Organism: Homo sapiens.

RAB5A interacts with Sdcbp (physical association). two hybrid, PMID 15014045